Specific therapy regimes could lead to long-term immunological control of HIV (CellML model, repository ModelEngineering/ExplorerSB)

Publication: PMID 10588728

This CellML model runs in OpenCell to replicate the graphs in Figure 1 (i) and (ii) in the original paper. The units have been checked and they are consistent. The CellML model also runs in COR, but due time being expressed in days, the model is not really suitable for simulation in COR (where time is expressed in milliseconds).
ABSTRACT: We use mathematical models to study the relationship between HIV and the immune system during the natural course of infection and in the context of different antiviral treatment regimes. The models suggest that an efficient cytotoxic T lymphocyte (CTL) memory response is required to control the virus. We define CTL memory as long-term persistence of CTL precursors in the absence of antigen. Infection and depletion of CD4(+) T helper cells interfere with CTL memory generation, resulting in persistent viral replication and disease progression. We find that antiviral drug therapy during primary infection can enable the development of CTL memory. In chronically infected patients, specific treatment schedules, either including deliberate drug holidays or antigenic boosts of the immune system, can lead to a re-establishment of CTL memory. Whether such treatment regimes would lead to long-term immunologic control deserves investigation under carefully controlled conditions.
The original paper reference is cited below:
Specific therapy regimes could lead to long-term immunological control of HIV, Dominik Wodarz and Martin A. Nowak, 1999,Proceedings of the National Academy of Sciences, USA, 96, 14464-14469. PubMed ID: 10588728

Component x
  values: x = 10 per mm3, lamda = 1 per mm3 per day, d = 0.1 per day
  d(x)/dtime = lamda - (d * x + s * beta * x * y)
Component y
  values: y = 0.1 per mm3, a = 0.2 per day
  d(y)/dtime = s * beta * x * y - (a * y + p * y * z)
  log_y = log10(y * 1)
Component w
  values: w = 0.001 per mm3, b = 0.01 per day
  d(w)/dtime = c * x * y * w - (c * q * y * w + b * w)
  log_w = log10(w * 1)
Component z
  values: z = 0 per mm3, h = 0.1 per day
  d(z)/dtime = c * q * y * w - h * z
Component kinetic_parameters
  values: beta = 0.5 mm3 per day, p = 1 mm3 per day, q = 0.5 per mm3, c = 0.1 mm3 mm3 per day
  s = {1 if time <= 15; 1 if time >= 40; otherwise 0.0042}